outer membrane protein, multidrug efflux system
KEGG ortholog K18308
Symbol: opmD

Genes in model organisms
  Pseudomonas aeruginosa PAO1: opmD
